Primary etiological factor for PMOP is estrogen deficiency
New Perspectives on Postmenopausal Osteoporosis: Mechanisms and Potential Therapeutic Strategies of Sirtuins and Oxidative Stress. Huiying Zhao, et al. Antioxidants (Basel). 2025 May;14(5). PMC12108454, F1

A primary etiological factor for PMOP is estrogen deficiency. When estrogen levels are insufficient, the inhibitory effect of estrogen and OC precursor cells on OC is weakened, leading to increased bone resorption; the number of BMSCs differentiating to OB is reduced, OB production is reduced, and bone synthesis is weakened, leading to bone metabolism. The expression of Dkk1 and SOST, the inhibitors of the Wnt/β-catenin signaling pathway, is decreased when estrogen levels fall. This leads to the inhibition of Wnt proteins through binding to the Frizzled/LRP5/6 complex, which fails to stabilize β-catenin and promote its entry into the nucleus, diminishes the expression of Runx2 and Osx, and diminishes OB activity. Diminished OB activity promotes decreased OPG expression and increased RANKL expression, which disrupts the OPG-RANKL-RANK pathway balance and exacerbates bone resorption. In estrogen deficiency, estrogen binds to its receptors with the reduced inhibition of RANKL, which in turn leads to the combination of RANKL and RANK on the surface of OC, resulting in increased OC. Estrogen also regulates the immune system. Estrogen inhibits pro-inflammatory factors such as IL-1β, IL-6, and TNF-α, while stimulating anti-inflammatory factors such as IL-4 and IL-10

Text mining of the figure suggests these Homo sapiens genes: SOST, DKK1, LRP5, LRP6, CTNNB1, RUNX2
